Possible Homo sapiens genes, matched automatically to the figure's text: FADD, BAX, BID, APAF1, PAF1

Caption: Apoptosis pathway. There are 2 major pathways that lead to apoptosis: extrinsic and intrinsic. The extrinsic pathway is triggered when ligands bind to the death receptors (such as tumor necrosis factor receptor I and Fas) on the surface of the cell. The binding induces conformational changes of the receptors that, with the help of the adaptor protein Fas-associated protein with death domain (FADD), activate pro-caspase-8 to caspase-8. The activated caspase-8 then activates pro-caspases-3,-6, and -7, the activation of which eventually leads to apoptosis. The intrinsic pathway is mitochondria dependent and happens in response to insults such as DNA damage, oxidative stress, and high calcium concentration. Activation of pro-apoptotic proteins (such as BAX) neutralizes the effects of the antiapoptotic proteins of the Bcl-2 family and leads to the release of apoptogenic factor cytochrome c from the mitochondria. Cytochrome c binds to APAF1 (apoptosis protease activating factor-1), and together they bind to and activate pro-caspase-9. The complex of cytochrome c, APAF1, and activated caspase-9 forms apoptosome, which also activates pro-caspases-3, -6, and -7, and leads to apoptosis. The cross-talk between the extrinsic and intrinsic pathways is through BH3-interacting domain (BID). When BID is cleaved by activated caspase-8, it is activated to the truncated form of BID (tBID) and translocates to mitochondria, promoting cytochrome c release. See Refs. and .
Paper: Guidelines for evaluating myocardial cell death. Paras K. Mishra, et al. Am J Physiol Heart Circ Physiol. 2019 Nov 1;317(5):H891-H922. PMC6879915, F1
Pathway figure: Apoptosis pathway
